# 3,5-Cyclo-5alpha,17alpha-pregn-20-yne-6beta,17-diol
KEGG compound C15468

## Properties
- Formula: C21H30O2
- Exact mass: 314.2246
- Mol weight: 314.4617

## Cross-references
- CAS: 7253-33-0
- PubChem: 17396465
- ChEBI: 79965
- NIKKAJI: J2.794.636D
